OR4F16 (olfactory receptor, family 4, subfamily F, member 16)
Signalling relations curated in SPIKE. Organism: Homo sapiens.

- Member of: Olfactory receptors-F4 (family)